BRCA pathway
Breast cancer in low-middle income countries: abnormality in splicing and lack of targeted treatment options. Flavia Zita Francies, et al. Am J Cancer Res. 2020;10(5):1568-1591. PMC7269781, F3

Schematic representation of the BRCA pathway. BRCA1/2 interacts with numerous proteins in response to DNA damage. A mutated BRCA1/2 can lead to genomic instability resulting in cancer [].

Text mining of the figure suggests these Homo sapiens genes: ATR, ATM, ATF1, BACH1, E2F1
